G protein gated Potassium channels

Organism: Homo sapiens
Source: Reactome R-HSA-1296059; GO: potassium ion transmembrane transport (GO:0071805)

Parent pathway: Inwardly rectifying K+ channels
Contains the pathways:
- Activation of G protein gated Potassium channels

Inwardly rectifying G protein activated K+ channels (GIRK) are tetrameric assemblies of Ki3 3 family subunits (Kir 3.1, 3.2 3.3 and 3.4). The activation of G protein coupled receptor by ligand results in the liberation of G alpha and G beta gamma subunits. Gbeta gamma subunits interact and activate GIRK channels.
References, PMID: 20921230

Members (sub-pathways included) (29): GABBR1, GABBR2, GNB1, GNB2, GNB3, GNB4, GNB5, GNG10, GNG11, GNG12, GNG13, GNG2, GNG3, GNG4, GNG5, GNG7, GNG8, GNGT1, GNGT2, KCNJ10, KCNJ12, KCNJ15, KCNJ16, KCNJ2, KCNJ3, KCNJ4, KCNJ5, KCNJ6, KCNJ9